Published model iRS1597: DDT degradation
Organism: Arabidopsis thaliana
4 reactions and 6 genes.
The model file names no subsystems; reactions are grouped by the subsystem or pathway that their identifiers have in BiGG, VMH, KEGG or MetaCyc, so a group may be only a fragment of its pathway.

1. R05376_c
   Bis(4'-chlorophenyl)acetate => CO + Bis(4'-chlorophenyl)methane  (cytoplasm)
   Genes: AT4G09520

2. R05395_c
   NADH + H+ + 2,3-Dihydroxy 1,1,1-Trichloro-2,2-bis(4'-chlorophenyl)ethane => NAD+ + cis-2,3-Dihydrodiol 1,1,1-Trichloro-2,2-bis(4'-chlorophenyl)ethane  (cytoplasm)
   Genes: AT1G74470 or AT1G75280 or CER10 [AT3G55360] or PRR2 [AT4G13660]

3. R05396_c
   NADPH + H+ + 2,3-Dihydroxy 1,1,1-Trichloro-2,2-bis(4'-chlorophenyl)ethane => NADP+ + cis-2,3-Dihydrodiol 1,1,1-Trichloro-2,2-bis(4'-chlorophenyl)ethane  (cytoplasm)
   Genes: AT1G74470 or AT1G75280 or CER10 [AT3G55360] or PRR2 [AT4G13660]

4. R05492_c
   Oxygen + 1,1,1-Trichloro-2,2-bis(4-chlorophenyl)ethane => cis-2,3-Dihydrodiol 1,1,1-Trichloro-2,2-bis(4'-chlorophenyl)ethane  (cytoplasm)
   Genes: PDS3 [AT4G14210]